Isoproterenol (part 1 of 10)
Rattus norvegicus, Comparative Toxicogenomics Database, MeSH D007545

Isoproterenol results in increased expression of mRNA:
- Abhd2, Adam8, Bcat1, Ccl7, Ccr1, Cd14, Ch25h, Fcgr2b, Fhl1, Fosl1, Hamp, Hspa2, Klhl40, Klhl41, Lmcd1, Myc, Pla2g4a, Plau, Pvr, Reg3b, Rnd1, Serpine1, Spp1, Tgfb2, Tiam1, Timp1, Tubb6, Uck2, Vcan (PMID 20211217)
- Abcc3, Arnt2, Bcl2l11, Bmf, C3, C9, Casp2, Casp9, Defb1, Hif3a, Hspb7, Il1a, Il4, Nr1h4, Tnfrsf1a, Tnfsf10 (PMID 24286936)
- Arhgdib, Dap, Maf, Mef2c, Ncstn, Psmd9, Ube2d1 (PMID 30303030)
- Cyba, Ednra, Ednrb, Mmp9, Ncf1, Nos2 (PMID 18594475)
- Akt1, Mmp2, Tnni3, Vegfa (PMID 33242989)
- Mir142, Mir155, Mir19a, Mir208b (PMID 29355689)
- Nppa, Hdac1, Hdac6 (PMID 38735590)
- Bcl2, Casp3, Fas (PMID 11218852)
- Calcrl, Ramp1, Ramp3 (PMID 16987513)
- Ctsd, Gal, Gusb (PMID 17182065)
- Cyp1a1, Cyp1b1, Cyp4a3 (PMID 18725507)
- Il2, Myh7, Nppb (PMID 25045214)
- Nfkb1, Smad2, Smad3 (PMID 35014750)
- Prkca, Prkcd, Prkce (PMID 12775975)
- Acta2, Mir21 (PMID 28526319)
- Adam17, Nox4 (PMID 37528096)
- Adm, Ramp2 (PMID 12732346)
- Cacna1c, Scn5a (PMID 17526999)
- Capn1, Capn2 (PMID 27527349)
- Col3a1, Mir214 (PMID 26692091)
- Ddit3, Hspa5 (PMID 29414845)
- G3bp2, Rela (PMID 28816235)
- Keap1, Nfe2l2 (PMID 35430261)
- Mapk3, Mapk8 (PMID 35608392)
- Myd88, Tlr4 (PMID 24842192)
- Ptgs2, Tgfb1 (PMID 19667237)
- Adrb3 (PMID 15009959)
- Angpt2 (PMID 22908232)
- Bax (PMID 16116328)
- Casp8 (PMID 25794854)
- Ccn2 (PMID 24117263)
- Col1a1 (PMID 24945829)
- Crem (PMID 12791704)
- Ctf1 (PMID 23288202)
- Ctnnb1 (PMID 35305975)
- Cyss (PMID 9447264)
- Dio2 (PMID 15345674)
- Edn1 (PMID 27890915)
- Fos (PMID 7544033)
- Ghsr (PMID 20572026)
- Gja1 (PMID 16352648)
- Grk2 (PMID 16731636)
- Hmox1 (PMID 15179140)
- Htr7 (PMID 32329363)
- Igf1 (PMID 10547078)
- Il10 (PMID 38981847)
- Il1b (PMID 18487443)
- Il6 (PMID 11406463)
- Lepr (PMID 20307649)
- Lpl (PMID 9032464)
- Mir122 (PMID 36414029)
- Ncf2 (PMID 20723002)
- Ngf (PMID 2174743)
- Nos3 (PMID 32007421)
- Nppa (PMID 10888249)
- Pck1 (PMID 9518257)
- Penk (PMID 1363325)
- Plat (PMID 2477232)
- Ppargc1a (PMID 19808358)
- Pten (PMID 16188065)
- Rln3 (PMID 16112403)
- Slc8a1 (PMID 11179087)
- Tnf (PMID 21762681)
- Ucp2 (PMID 16580698)

Isoproterenol results in increased expression of protein:
- Cacna1c, Cybb, Kcnj3, P2rx7, Scn5a (PMID 39855041)
- Hmox1, Keap1, Myd88, Nfe2l2, Tlr4 (PMID 35430261)
- Alpl, Ckb, Got1, Gpt (PMID 33998037)
- Calcrl, Ramp1, Ramp2, Ramp3 (PMID 17306419)
- Casp8, Casp9, Cycs, Fas (PMID 30152906)
- Ednra, Fshb, Lep, Lepr (PMID 20307649)
- Il18, Il7, Myl3, Timp1 (PMID 24286936)
- Nppa, Hdac1, Hdac6 (PMID 38735590)
- C3, C5, S100a9 (PMID 32924446)
- Ccn2, Fn1, Tgfb1 (PMID 24117263)
- Ctsd, Ptgs2, Tnf (PMID 18424012)
- G3bp2, Myh7, Nppa (PMID 28816235)
- Ldha, Ldhb, Tnnt2 (PMID 17188415)
- Nos1, Nos3, Sod1 (PMID 16702995)
- Prkca, Prkcd, Prkce (PMID 12775975)
- Ace2, Col3a1 (PMID 20409916)
- Acta2, Dnmt3a (PMID 24945829)
- Agt, Ren (PMID 11709406)
- Edn1, Ednrb (PMID 27174236)
- Fabp3, Myl1 (PMID 19854236)
- Ghrl, Ghsr (PMID 20572026)
- Hpse, Mmp2 (PMID 16327176)
- Il1b, Il6 (PMID 18487443)
- Ripk1, Ripk3 (PMID 35940283)
- S100a11, S100a4 (PMID 10886724)
- Adm (PMID 12732346)
- Adrb3 (PMID 15009959)
- Atf3 (PMID 25136830)
- Bax (PMID 16116328)
- Bcl2l1 (PMID 12738230)
- Becn1 (PMID 38981847)
- Camk2d (PMID 26982530)
- Casp3 (PMID 17961425)
- CKMB (PMID 36593721)
- Col1a1 (PMID 28526319)
- Cp (PMID 1521861)
- Crem (PMID 12791704)
- Crp (PMID 35608392)
- Ctf1 (PMID 23288202)
- Ctnnb1 (PMID 35305975)
- Cyss (PMID 7686006)
- Egr1 (PMID 15621046)
- Eln (PMID 3446201)
- Faslg (PMID 19001025)
- Fis1 (PMID 27491814)
- Gja1 (PMID 16352648)
- Hspb1 (PMID 10559386)
- Hspb1 (PMID 20125031)
- Igf1 (PMID 10547078)
- Il17a (PMID 19909738)
- Il2 (PMID 25045214)
- INS (PMID 1129332)
- Mb (PMID 32627257)
- Mpo (PMID 35014750)
- Ncf2 (PMID 20723002)
- Nos2 (PMID 19168511)
- Nox4 (PMID 37528096)
- Nppb (PMID 18806606)
- Parp1 (PMID 33210414)
- Pten (PMID 16188065)
- Ptpn5 (PMID 17623046)
- Rela (PMID 30623541)
- Rln3 (PMID 16112403)
- Stat3 (PMID 29355689)
- Tnni3 (PMID 17654401)
- Tp53 (PMID 19466570)
- Txnip (PMID 34435724)
- Ucp1 (PMID 17250927)
- Ucp2 (PMID 16580698)

Isoproterenol results in decreased expression of mRNA:
- Abcb4, Abcc3, Ahr, Bcl2l1, C3, Casp2, Casp7, Ccn2, Defb1, Hspa1l, Ifna1, Il1a, Il1b, Nos2, Nr1h4, Ppara, Pparg, Reg3b, Spp1, Tnf, Ucp3, Vegfa (PMID 24286936)
- Acads, Acadvl, Jun, Keap1, Map3k2, Ndufa2, Notch1, Nqo1, Pebp1, Psmb8 (PMID 30303030)
- Acadl, Acadm, Cpt1b, Cpt2, Ppargc1a (PMID 25045214)
- Cat, Prdx1 (PMID 35608392)
- Prkaa2, Sirt6 (PMID 36414029)
- Adrb1 (PMID 1312942)
- Apln (PMID 19960946)
- Atp2a2 (PMID 17509559)
- Bcl2 (PMID 29414845)
- Cyp2c11 (PMID 18725507)
- Fkbp1b (PMID 20723002)
- Gas5 (PMID 28526319)
- Hmox1 (PMID 36593721)
- Mir200a (PMID 34435724)
- Mir208a (PMID 29355689)
- Nfe2l2 (PMID 32007421)
- Nos3 (PMID 18816294)
- Ogdh (PMID 17182065)
- Ramp1 (PMID 17250927)
- Rassf1 (PMID 24945829)

Isoproterenol results in decreased expression of protein:
- Cd36, Fabp3, Got2, Slc2a4 (PMID 19826179)
- Gas6, Prkar2b, Timp3, Vasp (PMID 27890915)
- Il12a, Il1b, Serpine1, Vegfa (PMID 24286936)
- Des, Tnnt2, Txn1 (PMID 34435724)
- Cat, Gsr (PMID 19146839)
- Gja1, Gja5 (PMID 39855041)
- Mfn1, Opa1 (PMID 27491814)
- Ppara, Ppargc1a (PMID 25045214)
- Apln (PMID 19960946)
- Atp2a2 (PMID 16723803)
- Bcl2 (PMID 12791704)
- Bcl2l1 (PMID 30152906)
- Enpp1 (PMID 21414308)
- Fkbp1b (PMID 20723002)
- Hmox1 (PMID 37806379)
- Il10 (PMID 27527349)
- Mas1 (PMID 20409916)
- Mfn2 (PMID 26692091)
- Nfe2l2 (PMID 28266775)
- Nfkbia (PMID 18487443)
- Nos1 (PMID 35940283)
- Nos3 (PMID 34816538)
- Nppa (PMID 18378355)
- Pparg (PMID 30623541)
- Prdx1 (PMID 35608392)
- Rassf1 (PMID 24945829)
- Sod1 (PMID 33998037)
- Sod2 (PMID 38735590)

Isoproterenol results in increased activity of protein:
- Ctsd, Gal, Gusb (PMID 11829124)
- Ace, Pnlip (PMID 26056852)
- Cat, Gsr (PMID 1840475)
- Glb1, Naglu (PMID 25560919)
- Mapk1, Mapk3 (PMID 11093795)
- Nfkb1, Rela (PMID 18487443)
- Adrb2 (PMID 11164953)
- Adrb3 (PMID 17622774)
- Aoc1 (PMID 2860926)
- Casp3 (PMID 20726854)
- Casp9 (PMID 32865837)
- Cftr (PMID 15020588)
- Ckb (PMID 34435724)
- Ctsb (PMID 17188415)
- Dio2 (PMID 15345674)
- G6pd (PMID 1978808)
- Gk (PMID 12736183)
- Gla (PMID 32757845)
- Gpt (PMID 35130744)
- Hmgcr (PMID 16640830)
- Hras (PMID 8484791)
- Ldha (PMID 38981847)
- Lipe (PMID 10894095)
- Mapk8 (PMID 10591028)
- Mpo (PMID 20693123)
- Pygl (PMID 6430282)
- Ren (PMID 26982530)

Isoproterenol results in decreased activity of protein:
- Gpx1, Gsta1, Sod1 (PMID 25269373)
- Cat, Lcat (PMID 15740881)
- Cp, Gsr (PMID 15261977)
- Ctsb, Gusb (PMID 17188415)
- Ctsd, Gal (PMID 14499179)
- Acadm (PMID 19826179)
- Ace2 (PMID 36414029)
- Cs (PMID 27491814)
- Lpl (PMID 16906524)
- Ogdh (PMID 26721194)
- Tpo (PMID 26884060)

Isoproterenol results in increased phosphorylation of protein:
- Akt1, Gsk3b, Mapk8 (PMID 15951400)
- Mapk1, Mapk3, Mtor (PMID 17623046)
- Akt2, Akt3 (PMID 38981847)
- Prkcd, Prkce (PMID 16716347)
- Creb1 (PMID 12791704)
- Dnm1l (PMID 27491814)
- Hdac2 (PMID 31009642)
- Pln (PMID 21268078)
- Prkaa1 (PMID 19167487)
- Ryr2 (PMID 16723803)
- Stat3 (PMID 25080425)

Isoproterenol results in increased expression of:
- Fos, Fosb, Junb (PMID 7905536)
- Mmp1, Mmp3 (PMID 12883319)
- Il1b (PMID 12215284)
- Miat (PMID 34435724)
- Mir208a (PMID 26454886)
- Nos2 (PMID 27174236)
- Prl (PMID 1208595)
- Stat3 (PMID 19299911)

Isoproterenol results in increased secretion of protein:
- Ldha, Ldhb, Tnnt2 (PMID 19146839)
- Ckm, Tnni3 (PMID 27527349)
- Il6, Tnf (PMID 32946155)
- Mb (PMID 19628585)
- Plat (PMID 2477232)
- Ren (PMID 3910304)

Isoproterenol affects the localization of protein:
- Arrb2, Hpca (PMID 21078978)
- Cav3, Stat3 (PMID 19299911)
- Crem (PMID 12791704)
- Lipe (PMID 10894095)
- Nfatc1 (PMID 11435416)
- Rasa1 (PMID 1382416)
- Rela (PMID 25045214)

Isoproterenol results in decreased phosphorylation of protein:
- Acaca, Camkk2 (PMID 27491814)
- Akt1, Nos3 (PMID 35815753)
- Gsk3b (PMID 18806606)
- Nol3 (PMID 19001025)
- Pln (PMID 16723803)

Isoproterenol results in decreased expression of:
- Dag1, Dmd, Itgb1, Lama2, Sgcg (PMID 18808529)
- Gsr (PMID 12557918)
- Igfbp3 (PMID 12883319)

Isoproterenol results in increased expression of mRNA alternative form:
- Thra, Thrb (PMID 7598731)
- Bcl2l1 (PMID 16116328)
- Homer1 (PMID 16786172)

Isoproterenol affects the expression of protein:
- Il10 (PMID 38981847)
- INS (PMID 1170870)
- Tnnt2 (PMID 17848144)

Isoproterenol results in increased cleavage of protein:
- Casp3 (PMID 27491814)
- Casp9 (PMID 35430261)

Isoproterenol affects the activity of protein:
- Ctsd (PMID 17623887)
- Glb1 (PMID 20391626)

Isoproterenol affects the expression of mRNA:
- Cyp2e1 (PMID 18725507)
- Rps6kb1 (PMID 28099878)

Isoproterenol results in increased uptake of protein:
- Adrb1 (PMID 18194989)

Isoproterenol results in increased expression of protein alternative form:
- Bcl2l1 (PMID 16116328)

Isoproterenol results in increased activity of promoter:
- Edn1 (PMID 11435416)

Isoproterenol results in increased palmitoylation of protein:
- Gnas (PMID 9732414)

Isoproterenol results in increased degradation of protein:
- Nfkbia (PMID 25045214)

Isoproterenol results in decreased secretion of protein:
- Nppa (PMID 35940283)

Isoproterenol results in decreased secretion of protein modified form:
- Nppb (PMID 35940283)

Isoproterenol results in increased secretion of protein alternative form:
- Pomc (PMID 10898105)

Isoproterenol results in increased expression of protein modified form:
- Prkce (PMID 20307649)

Isoproterenol results in increased localization of protein:
- Rela (PMID 18487443)

Interactions in context:
- [Isoproterenol co-treated with POSTN protein] results in decreased expression of ACADL mRNA (PMID 30303030)
- Sirolimus inhibits the reaction [Isoproterenol results in decreased expression of ACADL mRNA] (PMID 25045214)
- TNF protein inhibits the reaction [Sirolimus inhibits the reaction [Isoproterenol results in decreased expression of ACADL mRNA]] (PMID 25045214)
- [Isoproterenol co-treated with POSTN protein] results in decreased expression of ACADM mRNA (PMID 30303030)
- Sirolimus inhibits the reaction [Isoproterenol results in decreased expression of ACADM mRNA] (PMID 25045214)
- TNF protein inhibits the reaction [Sirolimus inhibits the reaction [Isoproterenol results in decreased expression of ACADM mRNA]] (PMID 25045214)
- [Isoproterenol co-treated with POSTN protein] results in decreased expression of ACADS mRNA (PMID 30303030)
- [Isoproterenol co-treated with POSTN protein] results in decreased expression of ACADVL mRNA (PMID 30303030)
- oleuropein inhibits the reaction [Isoproterenol results in increased activity of ACE protein] (PMID 26056852)
- [Isoproterenol results in decreased activity of ACE2 protein] which results in decreased abundance of angiotensin I (1-7) (PMID 36414029)
- xanthone inhibits the reaction [Isoproterenol results in decreased activity of ACE2 protein] (PMID 36414029)
- xanthone inhibits the reaction [[Isoproterenol results in decreased activity of ACE2 protein] which results in decreased abundance of angiotensin I (1-7)] (PMID 36414029)
- [Isoproterenol co-treated with POSTN protein] results in decreased expression of ACSL1 mRNA (PMID 30303030)
- Glyburide promotes the reaction [Isoproterenol results in increased expression of ACTA2 protein] (PMID 35305975)
- pyrvinium inhibits the reaction [Glyburide promotes the reaction [Isoproterenol results in increased expression of ACTA2 protein]] (PMID 35305975)
- pyrvinium inhibits the reaction [Isoproterenol results in increased expression of ACTA2 protein] (PMID 35305975)
- xanthone inhibits the reaction [Isoproterenol results in increased expression of ACTA2 protein] (PMID 36414029)
- bellidifolin inhibits the reaction [Isoproterenol results in increased expression of ADAM17 mRNA] (PMID 37528096)
- ADM protein inhibits the reaction [Isoproterenol promotes the reaction [ADM protein results in increased abundance of Cyclic AMP]] (PMID 17306419)
- CALCA protein inhibits the reaction [Isoproterenol promotes the reaction [ADM protein results in increased abundance of Cyclic AMP]] (PMID 17306419)
- Isoproterenol promotes the reaction [ADM protein results in increased abundance of Cyclic AMP] (PMID 17306419)
- [Phenylephrine co-treated with Isoproterenol] results in increased expression of ADM mRNA (PMID 17250927)
- [Phenylephrine co-treated with Isoproterenol] results in increased expression of ADM protein (PMID 17250927)
- ADRB1 protein promotes the reaction [Isoproterenol results in decreased expression of NPPA protein] (PMID 18378355)
- ADRB1 protein promotes the reaction [Isoproterenol results in increased abundance of Cyclic AMP] (PMID 18378355)
- AGT affects the reaction [Isoproterenol results in decreased expression of ADRB1 mRNA] (PMID 16731636)
- Isoproterenol binds to and results in increased activity of ADRB1 protein (PMID 8723169)
- Isoproterenol inhibits the reaction [Iodocyanopindolol binds to ADRB1 protein] (PMID 8096834)
- Metoprolol inhibits the reaction [Isoproterenol results in decreased expression of ADRB1 mRNA] (PMID 1312942)
- ADRB2 protein promotes the reaction [Isoproterenol results in increased abundance of Cyclic AMP] (PMID 18378355)
- [Isoproterenol results in increased activity of ADRB2 protein] which results in increased secretion of Histamine (PMID 11164953)
- 3-(2-ethylphenoxy)-1-(1,2,3,4-tetrahydronaphth-1-ylamino)-2-propanol oxalate inhibits the reaction [Isoproterenol results in increased activity of ADRB3 protein] (PMID 17622774)
- 3-(2-ethylphenoxy)-1-(1,2,3,4-tetrahydronaphth-1-ylamino)-2-propanol oxalate inhibits the reaction [Isoproterenol results in increased expression of ADRB3 protein] (PMID 20654104)
- BRL 37344 promotes the reaction [Isoproterenol results in increased expression of ADRB3 mRNA] (PMID 15009959)
- BRL 37344 promotes the reaction [Isoproterenol results in increased expression of ADRB3 protein] (PMID 15009959)
- Isoproterenol binds to and results in increased activity of ADRB3 protein (PMID 7815362)
- AGT affects the reaction [Isoproterenol results in decreased expression of GRK2 mRNA] (PMID 16731636)
- AGT inhibits the reaction [Isoproterenol results in increased expression of COL3A1 protein] (PMID 20409916)
- Isoproterenol inhibits the reaction [AGT protein results in increased phosphorylation of MAPK1 protein] (PMID 19483313)
- Isoproterenol inhibits the reaction [AGT protein results in increased phosphorylation of MAPK3 protein] (PMID 19483313)
- Losartan inhibits the reaction [Isoproterenol results in increased expression of AGT protein] (PMID 11709406)
- Losartan promotes the reaction [Isoproterenol results in increased expression of AGT protein] (PMID 11709406)
- natakalim inhibits the reaction [Isoproterenol results in increased expression of AGT protein] (PMID 27890915)
- Quercetin inhibits the reaction [Isoproterenol results in increased expression of AGT protein] (PMID 24117263)
- Quinapril inhibits the reaction [Isoproterenol results in increased expression of AGT protein] (PMID 11709406)
- Quinapril promotes the reaction [Isoproterenol results in increased expression of AGT protein] (PMID 11709406)
- Rutin inhibits the reaction [Isoproterenol results in increased expression of AGT protein] (PMID 24117263)
- trandolapril inhibits the reaction [Isoproterenol results in increased expression of AGT protein] (PMID 1534315)
- xanthone inhibits the reaction [Isoproterenol results in increased expression of AGT protein] (PMID 36414029)
- 2-((2-piperidin-1-ylethyl)thio)quinazolin-4(3H)-one promotes the reaction [Isoproterenol results in increased phosphorylation of AKT1 protein] (PMID 15951400, 18806606)
- 2-(4-morpholinyl)-8-phenyl-4H-1-benzopyran-4-one inhibits the reaction [Isoproterenol results in increased phosphorylation of AKT1 protein] (PMID 17623046)
- 5-Methoxypsoralen inhibits the reaction [Isoproterenol results in decreased phosphorylation of AKT1 protein] (PMID 35815753)
- Berberine promotes the reaction [Isoproterenol results in increased phosphorylation of AKT1 protein] (PMID 38981847)
- [cobaltous chloride co-treated with Isoproterenol] results in increased phosphorylation of AKT1 protein (PMID 38981847)
- Enalapril promotes the reaction [Isoproterenol results in increased phosphorylation of AKT1 protein] (PMID 18806606)
- [Isoproterenol co-treated with POSTN protein] results in decreased expression of AKT1 mRNA (PMID 30303030)
- [PDE3B protein co-treated with AKT1 protein] inhibits the reaction [Isoproterenol results in increased phosphorylation of PRKAA1 protein] (PMID 19167487)
- plantamajoside inhibits the reaction [Isoproterenol results in increased phosphorylation of AKT1 protein] (PMID 31009642)
- swietenine inhibits the reaction [Isoproterenol results in increased phosphorylation of AKT1 protein] (PMID 32686902)
- Valsartan inhibits the reaction [Isoproterenol results in increased phosphorylation of AKT1 protein] (PMID 31009642)
- zingiberene inhibits the reaction [Isoproterenol results in increased expression of AKT1 mRNA] (PMID 33242989)
- Berberine promotes the reaction [Isoproterenol results in increased phosphorylation of AKT2 protein] (PMID 38981847)
- [cobaltous chloride co-treated with Isoproterenol] results in increased phosphorylation of AKT2 protein (PMID 38981847)
- Berberine promotes the reaction [Isoproterenol results in increased phosphorylation of AKT3 protein] (PMID 38981847)
- [cobaltous chloride co-treated with Isoproterenol] results in increased phosphorylation of AKT3 protein (PMID 38981847)
- nuciferine inhibits the reaction [Isoproterenol results in increased expression of ALPL protein] (PMID 33998037)
- Atenolol inhibits the reaction [Isoproterenol results in increased secretion of and results in increased activity of AMY1A protein] (PMID 21173550)
- Isoproterenol results in increased secretion of and results in increased activity of AMY1A protein (PMID 21173550)
- Propranolol inhibits the reaction [Isoproterenol results in increased secretion of and results in increased activity of AMY1A protein] (PMID 21173550)
- Vorinostat analog inhibits the reaction [Isoproterenol results in increased expression of ANP mRNA] (PMID 38735590)
- Vorinostat analog inhibits the reaction [Isoproterenol results in increased expression of ANP protein] (PMID 38735590)
- Cycloheximide inhibits the reaction [Isoproterenol results in increased activity of AOC1 protein] (PMID 6218830)
- Dactinomycin inhibits the reaction [Isoproterenol results in increased activity of AOC1 protein] (PMID 6218830)
- H 35-25 inhibits the reaction [Isoproterenol results in increased activity of AOC1 protein] (PMID 2860926)
- pimagedine inhibits the reaction [Isoproterenol results in increased activity of AOC1 protein] (PMID 6218830)
- Plant Extracts inhibits the reaction [Isoproterenol results in decreased expression of APLN mRNA] (PMID 19960946)
- Plant Extracts inhibits the reaction [Isoproterenol results in decreased expression of APLN protein] (PMID 19960946)
- N-(2-(4-bromocinnamylamino)ethyl)-5-isoquinolinesulfonamide inhibits the reaction [Isoproterenol results in increased expression of ATF3 protein] (PMID 25136830)
- astragaloside A inhibits the reaction [Isoproterenol results in decreased expression of and results in decreased activity of ATP2A2 protein] (PMID 17509559)
- astragaloside A inhibits the reaction [Isoproterenol results in decreased expression of ATP2A2 mRNA] (PMID 17509559)
- candesartan inhibits the reaction [Isoproterenol results in decreased expression of ATP2A2 protein] (PMID 16723803)
- Isoproterenol results in decreased expression of and results in decreased activity of ATP2A2 protein (PMID 17509559)
- [Isoproterenol co-treated with POSTN protein] results in decreased expression of ATP5F1A mRNA (PMID 30303030)
- [Isoproterenol co-treated with POSTN protein] results in decreased expression of ATP5F1D mRNA (PMID 30303030)
- [Isoproterenol co-treated with POSTN protein] results in decreased expression of ATP5MC1 mRNA (PMID 30303030)
- [Isoproterenol co-treated with POSTN protein] results in increased expression of ATP5ME mRNA (PMID 30303030)
- [Isoproterenol co-treated with POSTN protein] results in increased expression of ATP5PD mRNA (PMID 30303030)
- [Isoproterenol co-treated with POSTN protein] results in decreased expression of ATP5PO mRNA (PMID 30303030)
- [Isoproterenol co-treated with POSTN protein] results in decreased expression of ATP6AP2 mRNA (PMID 30303030)
- [Isoproterenol co-treated with POSTN protein] results in decreased expression of AZI2 mRNA (PMID 30303030)
- [Isoproterenol co-treated with POSTN protein] results in decreased expression of BAG4 mRNA (PMID 30303030)
- 2-chloro-5-nitrobenzanilide promotes the reaction [[Streptozocin co-treated with Isoproterenol] affects the expression of BAX protein] (PMID 24954035)
- Acrolein promotes the reaction [Isoproterenol results in increased expression of BAX mRNA] (PMID 29414845)
- Acrolein promotes the reaction [Isoproterenol results in increased expression of BAX protein] (PMID 29414845)
- [Acrolein results in increased susceptibility to Isoproterenol] which results in increased expression of BAX protein (PMID 29414845)
- anethole inhibits the reaction [Isoproterenol results in increased expression of BAX mRNA] (PMID 35430261)
- Apigenin inhibits the reaction [Isoproterenol results in increased expression of BAX protein] (PMID 30152906)
- erdosteine inhibits the reaction [Isoproterenol results in increased expression of BAX protein] (PMID 33210414)
- Hesperidin inhibits the reaction [2-chloro-5-nitrobenzanilide promotes the reaction [[Streptozocin co-treated with Isoproterenol] affects the expression of BAX protein]] (PMID 24954035)
- Hesperidin inhibits the reaction [[Streptozocin co-treated with Isoproterenol] affects the expression of BAX protein] (PMID 24954035)
- nuciferine inhibits the reaction [Isoproterenol results in increased expression of BAX mRNA] (PMID 33998037)
- Plant Extracts inhibits the reaction [Acrolein promotes the reaction [Isoproterenol results in increased expression of BAX mRNA]] (PMID 29414845)
- Plant Extracts inhibits the reaction [Acrolein promotes the reaction [Isoproterenol results in increased expression of BAX protein]] (PMID 29414845)
- Plant Extracts inhibits the reaction [[Acrolein results in increased susceptibility to Isoproterenol] which results in increased expression of BAX protein] (PMID 29414845)
- protocatechuic acid inhibits the reaction [Isoproterenol results in increased expression of BAX protein] (PMID 36593721)
- punicalagin inhibits the reaction [Isoproterenol results in increased expression of BAX protein] (PMID 37806379)
- Rosuvastatin Calcium inhibits the reaction [Isoproterenol results in increased expression of BAX mRNA] (PMID 32007421)
- [Streptozocin co-treated with Isoproterenol] affects the expression of BAX protein (PMID 24954035)
- Tretinoin inhibits the reaction [Isoproterenol results in increased expression of BAX mRNA] (PMID 32007421)
- zingiberene inhibits the reaction [Isoproterenol results in increased expression of BAX protein] (PMID 33242989)
- 2-chloro-5-nitrobenzanilide promotes the reaction [[Streptozocin co-treated with Isoproterenol] affects the expression of BCL2 protein] (PMID 24954035)
- Acrolein promotes the reaction [Isoproterenol results in decreased expression of BCL2 mRNA] (PMID 29414845)
- [Acrolein results in increased susceptibility to Isoproterenol] which results in decreased expression of BCL2 protein (PMID 29414845)
- anethole inhibits the reaction [Isoproterenol results in increased expression of BCL2 mRNA] (PMID 35430261)
- Apigenin inhibits the reaction [Isoproterenol results in decreased expression of BCL2 protein] (PMID 30152906)
- echinocystic acid affects the reaction [Isoproterenol affects the expression of BCL2 mRNA] (PMID 19573579)
- Enalapril inhibits the reaction [Isoproterenol results in decreased expression of BCL2 protein] (PMID 30623541)
- [erdosteine co-treated with Isoproterenol] affects the expression of BCL2 protein (PMID 33210414)
- Hesperidin inhibits the reaction [2-chloro-5-nitrobenzanilide promotes the reaction [[Streptozocin co-treated with Isoproterenol] affects the expression of BCL2 protein]] (PMID 24954035)
- Hesperidin inhibits the reaction [Isoproterenol results in decreased expression of BCL2 protein] (PMID 30623541)
- Hesperidin inhibits the reaction [[Streptozocin co-treated with Isoproterenol] affects the expression of BCL2 protein] (PMID 24954035)
- [Isoproterenol co-treated with POSTN protein] results in increased expression of BCL2 mRNA (PMID 30303030)
- nuciferine inhibits the reaction [Isoproterenol results in decreased expression of BCL2 mRNA] (PMID 33998037)
- Plant Extracts inhibits the reaction [Acrolein promotes the reaction [Isoproterenol results in decreased expression of BCL2 mRNA]] (PMID 29414845)
- Plant Extracts inhibits the reaction [[Acrolein results in increased susceptibility to Isoproterenol] which results in decreased expression of BCL2 protein] (PMID 29414845)
- protocatechuic acid inhibits the reaction [Isoproterenol results in decreased expression of BCL2 protein] (PMID 36593721)
- punicalagin inhibits the reaction [Isoproterenol results in decreased expression of BCL2 protein] (PMID 37806379)
- [Streptozocin co-treated with Isoproterenol] affects the expression of BCL2 protein (PMID 24954035)
- zingiberene inhibits the reaction [Isoproterenol results in decreased expression of BCL2 protein] (PMID 33242989)
- Apigenin inhibits the reaction [Isoproterenol results in decreased expression of BCL2L1 protein] (PMID 30152906)
- CGP 20712A inhibits the reaction [Isoproterenol results in increased expression of BCL2L1 protein] (PMID 12738230)
- geraniol inhibits the reaction [Isoproterenol results in decreased expression of BCL2L1 mRNA] (PMID 35608392)
- Metoprolol inhibits the reaction [Isoproterenol results in increased expression of BCL2L1 protein] (PMID 12738230)
- Perindopril inhibits the reaction [Isoproterenol results in increased expression of BCL2L1 mRNA alternative form] (PMID 16116328)
- Thymol inhibits the reaction [Isoproterenol results in decreased expression of BCL2L1 mRNA] (PMID 26996544)
- Berberine promotes the reaction [Isoproterenol results in increased expression of BECN1 protein] (PMID 38981847)
- [Isoproterenol co-treated with POSTN protein] results in decreased expression of BIRC2 mRNA (PMID 30303030)
- Acetylcysteine inhibits the reaction [Isoproterenol results in increased expression of C3 protein] (PMID 32924446)
- pifithrin inhibits the reaction [Isoproterenol results in increased expression of C3 protein] (PMID 32924446)
- S100A9 protein affects the reaction [Isoproterenol results in increased expression of C3 protein] (PMID 32924446)
- Acetylcysteine inhibits the reaction [Isoproterenol results in increased expression of C5 protein] (PMID 32924446)
- pifithrin inhibits the reaction [Isoproterenol results in increased expression of C5 protein] (PMID 32924446)
- S100A9 protein affects the reaction [Isoproterenol results in increased expression of C5 protein] (PMID 32924446)
- coomassie Brilliant Blue inhibits the reaction [Isoproterenol results in increased expression of CACNA1C protein] (PMID 39855041)
- [Phenylephrine co-treated with Isoproterenol] results in increased expression of CALCRL mRNA (PMID 17250927)
- aliskiren inhibits the reaction [Isoproterenol results in increased expression of CAMK2D protein] (PMID 26982530)
- [Carvedilol co-treated with aliskiren] inhibits the reaction [Isoproterenol results in increased expression of CAMK2D protein] (PMID 26982530)
- Carvedilol inhibits the reaction [Isoproterenol results in increased expression of CAMK2D protein] (PMID 26982530)
- Quercetin inhibits the reaction [Isoproterenol results in increased expression of CAPN1 mRNA] (PMID 27527349)
- Quercetin inhibits the reaction [Isoproterenol results in increased expression of CAPN2 mRNA] (PMID 27527349)
- Acetylcysteine inhibits the reaction [Isoproterenol results in increased expression of CASP3 protein] (PMID 32924446)
- aliskiren inhibits the reaction [Isoproterenol results in increased expression of CASP3 protein] (PMID 26982530)
- anethole inhibits the reaction [Isoproterenol results in increased cleavage of CASP3 protein] (PMID 35430261)
- Apigenin inhibits the reaction [Isoproterenol results in increased expression of CASP3 protein] (PMID 30152906)
